# Eosinophils
Organism: Homo sapiens
Source: PanglaoDB, cell type

Members (30):
1. C3AR1, C5AR1, CCL11, CCL5, CCR1, CCR3, CD244, CD69, CPA3, CSF2, CXCR3, EPX, FCER2, FUT4, IKZF2, IL5, IL5RA, LTC4S, NR1D1, NR2F6, PGLYRP1, PRG2, PRG3, PTGDR2, Q920G3, RNASE2, RNASE3, S100A9, SIGLEC10, SIGLEC8